IscR regulon
Phenylobacterium zucineum HLK1, RegPrecise 3

Biological process: Iron-sulfur cluster biogenesis
Effector: Iron-sulfur cluster redox state
Regulator family: Rrf2
Regulator locus tag: PHZ_c1722
Regulog: IscR - Caulobacterales
Regulator type: Transcription factor
Regulation mode: activator (repressor)
Size: 8 genes in 1 operons
Method: comparative genomics reconstruction; positions are relative to the first gene's start codon

Regulated operons:
- iscR-iscS-sufB-sufC-sufD-sufS-sufT-sufA. Site: ATACTTGACTGCTGCGCTAGGTCTT at -138 (score 8.1). Genes: iscR (PHZ_c1722): Iron-sulfur cluster regulator IscR; iscS (PHZ_c1721): Cysteine desulfurase (EC 2.8.1.7), IscS subfamily; sufB (PHZ_c1720): Iron-sulfur cluster assembly protein SufB; sufC (PHZ_c1719): Iron-sulfur cluster assembly ATPase protein SufC; sufD (PHZ_c1718): Iron-sulfur cluster assembly protein SufD; sufS (PHZ_c1717): Cysteine desulfurase (EC 2.8.1.7), SufS subfamily; sufT (PHZ_c1716): Iron sulfur cluster assembly protein SufT; sufA (PHZ_c1715): Iron binding protein SufA for iron-sulfur cluster assembly.
